Reactions and enzymes of one metabolic pathway
1. butanoyl-CoA + 2 NAD+ + 2 reduced ferredoxin [iron-sulfur] cluster = (E)-but-2-enoyl-CoA + 2 NADH + 2 oxidized ferredoxin [iron-sulfur] cluster
   enzyme: butanoyl-CoA dehydrogenase complex (NAD+, ferredoxin) (EC 1.3.1.109)
   note: natural substrates, generic, protein
   ids: MetaCyc RXN-16834; BRENDA BR53263
Gene names in square brackets are Swiss-Prot proteins with that EC number.

Pathway: superpathway of Clostridium acetobutylicum solventogenic fermentation (MetaCyc pathway; reactions matched in BKMS-react)